Organism: Homo sapiens

Regulation collected from pathway and interaction resources:
1. TP53 (Cellular tumor antigen p53) activates [this gene product] [BioGRID, HINT, HPRD, IntAct, KEGG, Lit-BM-17, SPIKE; PMID 11527429, 11278647, 19740107, 20591429, 12942774, 15116098, 23752197, 31837246, 20070253]
2. Signalling regulators without a cited paper, each activates [this gene product]: MAPK14, MYC, RRAS2 [KEGG]
3. NFAT5 (Nuclear factor of activated T-cells 5) induces transcription of [this gene product] [DoRothEA-A, GEREDB, HTRI, HTRIdb, IntAct, SIGNOR, DoRothEA confidence A; PMID 19011242, 21289293, 22266867]
4. CIITA (MHC class II transactivator) represses transcription of [this gene product] [SIGNOR, TRRUST; PMID 17143014]
5. CREBBP (Histone lysine acetyltransferase CREBBP) induces transcription of [this gene product] [TRRUST; PMID 17143014]
6. CTNNB1 (Catenin beta-1) induces transcription of [this gene product] [TFactS; PMID 17101323]
7. EP300 (Histone acetyltransferase p300) induces transcription of [this gene product] [TRRUST; PMID 17143014]
8. FOXP3 (Forkhead box protein P3) regulates transcription of [this gene product] [HTRIdb; PMID 20554955]
9. HIF1A (Hypoxia-inducible factor 1-alpha) induces transcription of [this gene product] [ExTRI, HTRI, HTRIdb, NTNU.Curated, DoRothEA confidence D; PMID 19637235]
10. MSX1 (Homeobox protein MSX-1) induces transcription of [this gene product] [ExTRI, NTNU.Curated; PMID 24174222]
11. MYB (Transcriptional activator Myb) induces transcription of [this gene product] [ExTRI, NTNU.Curated; PMID 24174222]
12. PTTG1 (Securin) induces transcription of [this gene product] [TRRUST; PMID 19351864]
13. STAT4 (Signal transducer and activator of transcription 4) induces transcription of [this gene product] [ExTRI, IntAct, SIGNOR, TRRUST, DoRothEA confidence A; PMID 22740693]
14. TFAP2A (Transcription factor AP-2-alpha) induces transcription of [this gene product] [ExTRI, NTNU.Curated; PMID 24174222]
15. Small molecules without a cited paper, each acts on [this gene product]: 31703 [CancerDrugsDB]
16. Binding partners, no direction known: ANXA2 [HINT, HPRD; PMID 28669632, 15788416]; AREG [HINT, IntAct, Lit-BM-17, SPIKE; PMID 19740107, 30083275]; BAG6 [HPRD, SPIKE; PMID 16169070, 16713569]; BTC [Lit-BM-17, SPIKE; PMID 19740107]; CCN3 [HINT, HPRD, Lit-BM-17; PMID 12147716, 14606958]; ETS1 [KEGG]; MYH4 [HINT, HPRD; PMID 14640694, 9405067]; PPFIBP1 [BioGRID, HPRD; PMID 11836260]; S100A1 [HINT, HPRD, HuRI, IntAct, Lit-BM-17, SPIKE; PMID 10753920, 10869553, 15608682, 9926943, 16189514, 32296183]; [this gene product] [DIP, HINT, HPRD, IntAct; PMID 20421509, 22483112, 11278510, 11994292, 12379109, 12756252, 18410126, 18435928, 18783790, 22460785, 24830809, 25855140, 28669632]; S100B [HINT, HuRI, IntAct; PMID 26496610, 21516116, 25416956, 32296183]; UNC119 [HPRD, SPIKE; PMID 16169070]

Intercellular roles and location: extracellular, intracellular, ligand, secreted

Target: S100A4
Identifier: P26447
Protein name: Protein S100-A4